MIR203: innate immunity interactions
Curated in InnateDB. Organism: Homo sapiens.

- E2F1 physically associates with MIR203 promoter (physical association; MIR203 DNA). chromatin immunoprecipitation assay, esophageal squamous cell carcinoma cell line, PMID 25216463